Signalling family: CCK signalling
Organism: Mus musculus
Source: CellChatDB v2

Ligand -> receptor pairs (+ joins subunits):
1. Cck -> Cckar (secreted signaling; KEGG: mmu04080)
2. Cck -> Cckbr (secreted signaling; KEGG: mmu04080)

Ligand-side genes: Cck (Cholecystokinin)
Receptor genes: Cckar (Cholecystokinin receptor type A); Cckbr (Gastrin/cholecystokinin type B receptor)